Regulon: AbfR regulon
Organism: Bifidobacterium animalis subsp. lactis AD011
Source: RegPrecise 3
Regulator type: Transcription factor
Size: 2 genes in 1 operons
Method: comparative genomics reconstruction; positions are relative to the first gene's start codon
Biological process: Arabinose oligosaccharide utilization
Regulator family: LacI
Regulator locus tag: BLA_0054
Regulog: AbfR - Bifidobacteriaceae

Regulated operons:
- abfA-abfR. Site: GAAGTACAAGGTTGTACTAG at -113 (score 6.6). Genes: abfA (BLA_0055): Alpha-N-arabinofuranosidase (EC 3.2.1.55); abfR (BLA_0054): Transcriptional regulator of arabinofuranosidase, LacI family.
